MNXR155564: Diacylglycerol acylhydrolase (18:0/18:0)

Reaction: 1-monoacylglycerol (18:0) + octadecanoate = 1,2-dioctadecanoylglycerol + H2O
Not balanced or not checked.

The same reaction in each source database:
- BiGG DAGAH_STC_STC_c (Diacylglycerol acylhydrolase (18:0/18:0)): H+ + Octadecanoate (n-C18:0) + 1-monoacylglycerol (18:0) = 1,2-Diacyl-sn-glycerol (dioctadecanoyl, n-C18:0) + H2O H2O
